The canonical miRNA processing pathway includes the production of the primary miRNA transcript (pri-miRNA) by RNA polymerase II and cleavage of the pri-miRNA by the microprocessor complex Drosha in the nucleus
RAS-MAPK pathway epigenetic activation in cancer: miRNAs in action. Julien Masliah-Planchon, et al. Oncotarget. 2016 Jun 21;7(25):38892-38907. PMC5122439, F1

The canonical miRNA processing pathway includes the production of the primary miRNA transcript (pri-miRNA) by RNA polymerase II and cleavage of the pri-miRNA by the microprocessor complex Drosha in the nucleus. The resulting precursor hairpin, the pre-miRNA, is exported from the nucleus by Exportin-5. In the cytoplasm, the RNase Dicer cleaves the pre-miRNA hairpin to its mature length. The functional strand of the mature miRNA is loaded together with Argonaute (Ago2) proteins into the RNA-induced silencing complex (RISC), where it guides RISC to silence target mRNAs through mRNA cleavage, translational repression, whereas the passenger strand is degraded [].

Possible Homo sapiens genes, matched automatically to the figure's text: DICER1, AGO2, DROSHA
